A microbial biotransformation rule
Aerobic Likelihood: Unlikely
EAWAG-BBD Reaction(s):
Not found
Comments:
This rule handles the 2-phenylacyl dioxygenation pathway and includes CoA ligation to the acyl (acetyl or 2-propanyl) substituent, 1,2-dioxygenation, elimination of acyl-CoA, and formation of the catechol derivative, based on Murdoch and Hay (2005) and a review by Kagle et al. (2009).
Similarities:
bt0055: 1-carboxy-2-unsubstituted Aromatic --> Catechol derivative

Rule bt0439: 2-Phenylacyl derivative -> Catechol derivative + Acyl derivative.